MNXR100611: Hydroxyethylthiazole kinase

Reaction: H(+) + ADP + 4-methyl-5-(2-phosphooxyethyl)-thiazole = ATP + 5-(2-hydroxyethyl)-4-methylthiazole
Mass and charge balanced.
Compounds:
- H(+) (MNXM1; mnx:PROTON), H, charge 1, SMILES [H+]
- ADP (MNXM40333; chebi:456216), C10H12N5O10P2, charge -3, SMILES NC1=NC=NC2=C1N=CN2[C@@H]1O[C@H](COP(=O)([O-])OP(=O)([O-])[O-])[C@@H](O)[C@H]1O
- 4-methyl-5-(2-phosphooxyethyl)-thiazole (MNXM960; chebi:58296), C6H8NO4PS, charge -2, SMILES CC1=C(CCOP(=O)([O-])[O-])SC=N1
- ATP (MNXM3; chebi:30616), C10H12N5O13P3, charge -4, SMILES NC1=NC=NC2=C1N=CN2[C@@H]1O[C@H](COP(=O)([O-])OP(=O)([O-])OP(=O)([O-])[O-])[C@@H](O)[C@H]1O
- 5-(2-hydroxyethyl)-4-methylthiazole (MNXM962; chebi:17957), C6H9NOS, charge 0, SMILES CC1=C(CCO)SC=N1
EC numbers: 2.7.1.50 (hydroxyethylthiazole kinase)

The same reaction in each source database:
- BiGG HETZK (Hydroxyethylthiazole kinase): 4-Methyl-5-(2-phosphoethyl)-thiazole + ADP C10H12N5O10P2 + H+ = 4-Methyl-5-(2-hydroxyethyl)-thiazole + ATP C10H12N5O13P3
- BiGG HETZK_1 (Hydroxyethylthiazole kinase): 4-Methyl-5-(2-phosphoethyl)-thiazole + ADP C10H12N5O10P2 = 4-Methyl-5-(2-hydroxyethyl)-thiazole + ATP C10H12N5O13P3
- KEGG R04448 (ATP:4-methyl-5-(2-hydroxyethyl)thiazole 2-phosphotransferase): ATP + 5-(2-Hydroxyethyl)-4-methylthiazole <=> ADP + 4-Methyl-5-(2-phosphooxyethyl)thiazole
- MetaCyc THIAZOLSYN3-RXN: ATP + 5-(2-hydroxyethyl)-4-methylthiazole => H+ + ADP + 4-methyl-5-(2-phosphooxyethyl)thiazole
- Rhea 24212: 5-(2-hydroxyethyl)-4-methylthiazole + ATP = 4-methyl-5-(2-phosphooxyethyl)-thiazole + ADP + H(+)
- ModelSEED rxn03075 (ATP:4-methyl-5-(2-hydroxyethyl)-thiazole 2-phosphotransferase; 4-methyl-5-(beta-hydroxyethyl)thiazole kinase; ATP:4-methyl-5-(2-hydroxyethyl)thiazole 2-phosphotransferase; Hydroxyethylthiazole kinase; R04448; hydroxyethylthiazole kinase; hydroxyethylthiazole kinase (phosphorylating); hydroxyethylthiazolekinase): ATP + 4-Methyl-5--2-hydroxyethyl-thiazole = ADP + H+ + 4-Methyl-5--2-phosphoethyl-thiazole
- ModelSEED rxn31983 (Hydroxyethylthiazole kinase; 4-methyl-5-(beta-hydroxyethyl)thiazole kinase; ATP:4-methyl-5-(2-hydroxyethyl)-thiazole 2-phosphotransferase; ATP:4-methyl-5-(2-hydroxyethyl)thiazole 2-phosphotransferase; hydroxyethylthiazole kinase; hydroxyethylthiazole kinase (phosphorylating); hydroxyethylthiazolekinase; rxn1562_p): ATP + 4-Methyl-5--2-hydroxyethyl-thiazole = ADP + H+ + 4-Methyl-5--2-phosphoethyl-thiazole
- VMH HETZK: ATP + 4-Methyl-5-(2-hydroxyethyl)-thiazole => h + ADP + 4-Methyl-5-(2-phosphoethyl)-thiazole
